# GntR regulon

Organism: Pseudomonas entomophila L48
Source: RegPrecise 3
Regulator type: Transcription factor
Regulation mode: repressor
Size: 3 genes in 3 operons
Method: comparative genomics reconstruction; positions are relative to the first gene's start codon

Regulated operons:
- gntT. Site: CAAAGACAGCGCTGTCTTAA at -82 (score 6). Genes: gntT (PSEEN2420): High-affinity H+/gluconate symporter.
- gntR. Sites: GTGAGATAGCGCTGTCTTGG at -192 (score 6); CTGAGACAGCGCTACCTTAG at -62 (score 6). Genes: gntR (PSEEN2422): Gluconate utilization transcriptional regulator GntR, LacI family.
- gntK. Sites: CTAAGGTAGCGCTGTCTCAG at -166 (score 6); CCAAGACAGCGCTATCTCAC at -36 (score 6). Genes: gntK (PSEEN2421): Thermoresistant gluconokinase (EC 2.7.1.12).

Biological process: Gluconate utilization
Effector: Gluconate
Regulator family: LacI
Regulator locus tag: PSEEN2422
Regulog: GntR - Pseudomonadaceae
